Category: Jak2-STAT3 signaling pathway
Organism: Homo sapiens
Source: CPAD, pathway

Members (3):
- IL6, MSI2, SIRT6